A biochemical reaction

## Equation
ATP + L-Lysine + tRNA(Lys) <=> AMP + Diphosphate + L-Lysyl-tRNA

## Compounds
- ATP (C00002, C10H16N5O13P3)
- Diphosphate (C00013, H4P2O7)
- AMP (C00020, C10H14N5O7P)
- L-Lysine (C00047, C6H14N2O2)
- tRNA(Lys) (C01646)
- L-Lysyl-tRNA (C01931, C16H29N2O11PR2(C5H8O6PR)n)

## Substrate-product pairs
- tRNA(Lys) / L-Lysyl-tRNA (RC00055)
- L-Lysine / L-Lysyl-tRNA (RC00523)

## Pathways
- Aminoacyl-tRNA biosynthesis (map00970)

Name of this reaction: L-lysine:tRNALys ligase (AMP-forming)
KEGG reaction R03658

## Enzymes
- lysine---tRNA ligase (EC 6.1.1.6)

## Orthologs
- lysyl-tRNA synthetase, class I (lysK, K04566)
- lysyl-tRNA synthetase, class II (KARS, lysS, K04567): human KARS1; budding yeast KRS1, MSK1; Arabidopsis ATKRS-1, OVA5; E. coli lysS, lysU

## Cross-references
- RHEA: 20795
